1-deoxy-D-xylulose 5-phosphate biosynthesis in Azorhizobium caulinodans (strain ATCC 43989 / DSM 5975 / JCM 20966 / LMG 6465 / NBRC 14845 / NCIMB 13405 / ORS 571)

Class: Metabolic intermediate biosynthesis

Sub-pathway: 1-deoxy-D-xylulose 5-phosphate from D-glyceraldehyde 3-phosphate and pyruvate
Step 1 of 1: 1-deoxy-D-xylulose-5-phosphate synthase, gene dxs (AZC_3111), UniProt A8IBS1, EC 2.2.1.7
  D-glyceraldehyde 3-phosphate + pyruvate + H(+) = 1-deoxy-D-xylulose 5-phosphate + CO2 [RHEA:12605]
  Cofactors: Mg(2+), thiamine diphosphate
  Function: Catalyzes the acyloin condensation reaction between C atoms 2 and 3 of pyruvate and glyceraldehyde 3-phosphate to yield 1-deoxy-D-xylulose-5-phosphate (DXP).
  Evidence for the pathway: by sequence model
